LexA regulon
Yersinia pestis KIM, RegPrecise 3

Biological process: SOS response
Effector: DNA damage
Regulator family: LexA
Regulator locus tag: y0572
Regulog: LexA - Enterobacteriales
Regulator type: Transcription factor
Regulation mode: repressor
Size: 17 genes in 15 operons
Method: comparative genomics reconstruction; positions are relative to the first gene's start codon

Regulated operons:
- uvrD. Site: CCCTGTGTAAATCTACAGTG at -82 (score 4.7). Genes: uvrD (y0389): ATP-dependent DNA helicase II.
- recA-recX. Site: TACTGTATGATTGTACAGTA at -102 (score 5.6). Genes: recA (y0881): Recombinase A; recX (y0882): regulatory protein RecX.
- sulA. Site: TACTGTATATACATACAGCA at -39 (score 6.1). Genes: sulA (y2734): Cell division inhibitor sulA.
- dinB. Site: GACTGTATACTTATACAGCT at -41 (score 5.3). Genes: dinB (y0959): DNA polymerase IV (EC 2.7.7.7).
- lexA. Sites: AGCTGTATATACTCACAGCA at -47 (score 5); AACTGTATAAACAAACAGGG at -26 (score 5.4). Genes: lexA (y0572): LexA repressor.
- ftsK. Site: TCCTGTTTATTCATACAGTT at -86 (score 5.7). Genes: ftsK (y2800): DNA translocase FtsK.
- ydjM. Site: TACTGGATAAATCAACAGCT at -39 (score 5). Genes: ydjM (y1879): membrane-bound metal-dependent hydrolase.
- recN. Sites: TACTGTATATAAAACCAGTC at 39 (score 5.5); TACTGTGTTCAAATACAGAC at 61 (score 4.5). Genes: recN (y3075): DNA repair protein RecN.
- uvrB. Site: AGCTGGTTTTATATCCAGTA at -97 (score 5.3). Genes: uvrB (y3026): Excinuclease ABC subunit B.
- dinI. Site: TACTGTATAAATAAACAGTA at -41 (score 6.1). Genes: dinI (y1747): DNA damage-inducible protein.
- ruvA-ruvB. Site: GGCTGGATATCCATCCAGCC at -244 (score 4.4). Genes: ruvA (y2253): Holliday junction helicase subunit A; ruvB (y2252): Holliday junction DNA helicase B.
- yebG. Site: CACTGTGATTATATACAGTT at -47 (score 5.2). Genes: yebG (y2530): SOS regulon DNA damage-inducible protein.
- ssb. Site: ACCTGAATGGATATCCAGTG at -158 (score 4.8). Genes: ssb (y0582): single-strand binding protein.
- uvrA. Site: CACTGGATATCCATTCAGGT at -318 (score 4.8). Genes: uvrA (y0580): excinuclease ABC subunit A.
- rmuC. Site: CTCTGGACATCCATACAGTA at -62 (score 4.6). Genes: rmuC (y0448): DNA recombination protein RmuC.
